A KEGG ortholog group

## Functional classification
  KEGG Orthology (KO) > Brite Hierarchies > Protein families: genetic information processing > Messenger RNA biogenesis
  Messenger RNA biogenesis > Eukaryotic type > mRNA processing factors > Other processing factors

This ortholog is serrate RNA effector molecule.
KEGG ortholog K27103
Symbol: SRRT, ARS2

## Genes in model organisms
  Homo sapiens (human): SRRT
  Mus musculus (house mouse): Srrt
  Drosophila melanogaster (fruit fly): Ars2
  Caenorhabditis elegans (nematode): srrt-1
  Arabidopsis thaliana (thale cress): SE
  Rattus norvegicus (rat): Srrt
  Danio rerio (zebrafish): srrt
  Oryza sativa japonica (Japanese rice): 4346039, 9270793

## Cross-references
  GO: 0140262

## References
  Gruber JJ et al. Ars2 links the nuclear cap-binding complex to RNA interference and cell proliferation. Cell 138:328-39 (2009) doi:10.1016/j.cell.2009.04.046
  Sabin LR et al. Ars2 regulates both miRNA- and siRNA- dependent silencing and suppresses RNA virus infection in Drosophila. Cell 138:340-51 (2009) doi:10.1016/j.cell.2009.04.045
  Laubinger S et al. Dual roles of the nuclear cap-binding complex and SERRATE in pre-mRNA splicing and microRNA processing in Arabidopsis thaliana. Proc Natl Acad Sci U S A 105:8795-800 (2008) doi:10.1073/pnas.0802493105
